short-chain 2-methylacyl-CoA dehydrogenase
Rhea reaction RHEA:44180

Enzyme classification: EC 1.3.8.5, short-chain 2-methylacyl-CoA dehydrogenase
Equation: 2-methylpropanoyl-CoA + oxidized [electron-transfer flavoprotein] + H(+) = 2-methylpropenoyl-CoA + reduced [electron-transfer flavoprotein]
Participants:
- 2-methylpropanoyl-CoA [isobutyryl-CoA(4−)]: CHEBI:57338; formula C25H38N7O17P3S, charge -4; SMILES CC(C)C(=O)SCCNC(=O)CCNC(=O)[C@H](O)C(C)(C)COP(=O)([O-])OP(=O)([O-])OC[C@H]1O[C@@H](n2cnc3c(N)ncnc32)[C@H](O)[C@@H]1OP(=O)([O-])[O-]
- oxidized [electron-transfer flavoprotein]: GENERIC:10685; reactive part FAD (CHEBI:57692)
- H(+) [hydron]: CHEBI:15378; formula H, charge 1; SMILES [H+]
- 2-methylpropenoyl-CoA [methacrylyl-CoA(4−)]: CHEBI:62500; formula C25H36N7O17P3S, charge -4; SMILES C=C(C)C(=O)SCCNC(=O)CCNC(=O)[C@H](O)C(C)(C)COP(=O)([O-])OP(=O)([O-])OC[C@H]1O[C@@H](n2cnc3c(N)ncnc32)[C@H](O)[C@@H]1OP(=O)([O-])[O-]
- reduced [electron-transfer flavoprotein]: GENERIC:10686; reactive part FADH2 (CHEBI:58307)
Reaction SMILES (left to right): CC(C)C(=O)SCCNC(=O)CCNC(=O)[C@H](O)C(C)(C)COP(=O)([O-])OP(=O)([O-])OC[C@H]1O[C@@H](N2C=NC3=C2N=CN=C3N)[C@H](O)[C@@H]1OP(=O)([O-])[O-].CC1=CC2=C(C=C1C)N(C[C@H](O)[C@H](O)[C@H](O)COP(=O)([O-])OP(=O)([O-])OC[C@H]1O[C@@H](N3C=NC4=C3N=CN=C4N)[C@H](O)[C@@H]1O)C1=NC(=O)[N-]C(=O)C1=N2.[H+]>>C=C(C)C(=O)SCCNC(=O)CCNC(=O)[C@H](O)C(C)(C)COP(=O)([O-])OP(=O)([O-])OC[C@H]1O[C@@H](N2C=NC3=C2N=CN=C3N)[C@H](O)[C@@H]1OP(=O)([O-])[O-].CC1=CC2=C(C=C1C)N(C[C@H](O)[C@H](O)[C@H](O)COP(=O)([O-])OP(=O)([O-])OC[C@H]1O[C@@H](N3C=NC4=C3N=CN=C4N)[C@H](O)[C@@H]1O)C1=C(N2)C(=O)NC(=O)N1
Status: approved, chemically balanced.
Gene Ontology function: GO:0003853 short-chain 2-methyl fatty acyl-CoA dehydrogenase activity
Cross-references: MetaCyc MEPROPCOA-FAD-RXN
Specific form of: a short-chain 2,3-saturated fatty acyl-CoA + oxidized [electron-transfer flavoprotein] + H(+) = a short-chain (2E)-enoyl-CoA + reduced [electron-transfer flavoprotein] (RHEA:47196)

Enzymes curated in Swiss-Prot (9 proteins, 6 organisms):
- Homo sapiens (Human): ACADSB, Short/branched chain specific acyl-CoA dehydrogenase, mitochondrial (P45954; physiological direction left-to-right; experimental; PMID:7698750); ACAD8, Isobutyryl-CoA dehydrogenase, mitochondrial (Q9UKU7; physiological direction left-to-right; experimental; PMID:11013134, PMID:12359132, PMID:16857760)
- Rattus norvegicus (Rat): Acadsb, Short/branched chain specific acyl-CoA dehydrogenase, mitochondrial (P70584; physiological direction left-to-right; experimental; PMID:12855692, PMID:6874697, PMID:8660691)
- Bos taurus (Bovine): ACAD8, Isobutyryl-CoA dehydrogenase, mitochondrial (Q0NXR6; physiological direction left-to-right; by similarity); ACADSB, Short/branched chain specific acyl-CoA dehydrogenase, mitochondrial (Q5EAD4; physiological direction left-to-right; by similarity)
- Dictyostelium discoideum (Social amoeba): acad8, Isobutyryl-CoA dehydrogenase, mitochondrial (Q54IM8; physiological direction left-to-right; by similarity)
- Mus musculus (Mouse): Acad8, Isobutyryl-CoA dehydrogenase, mitochondrial (Q9D7B6; physiological direction left-to-right; by similarity); Acadsb, Short/branched chain specific acyl-CoA dehydrogenase, mitochondrial (Q9DBL1; physiological direction left-to-right; by similarity)
- Pongo abelii (Sumatran orangutan) (Pongo pygmaeus abelii): ACADSB, Short/branched chain specific acyl-CoA dehydrogenase, mitochondrial (Q5RF40; physiological direction left-to-right; by similarity)

Literature: PMID:21104317, PMID:6874697, PMID:11013134, PMID:7698750
